Curated chemical-gene interactions, Comparative Toxicogenomics Database
Organism: Rattus norvegicus

Interactions in context:
- the compound inhibits the reaction [Freund's Adjuvant results in increased expression of CP protein] (PMID 19330884)
- the compound inhibits the reaction [Freund's Adjuvant results in increased expression of CRP protein] (PMID 19330884)
- the compound inhibits the reaction [Freund's Adjuvant results in increased expression of IL1B protein] (PMID 19330884)
- the compound inhibits the reaction [Freund's Adjuvant results in increased expression of TNF protein] (PMID 19330884)

Compound: Kalpaamruthaa (MeSH C510231)
